Reactions and enzymes of one metabolic pathway
1. ATP + D-mannose = ADP + D-mannose 6-phosphate
   enzyme: hexokinase (EC 2.7.1.1) [Homo sapiens HKDC1, HK1, HK2, HK3, GCK; Mus musculus Hkdc1, Hk1, Hk2, Hk3, Gck; Saccharomyces cerevisiae S288C HXK1, HXK2; Arabidopsis thaliana HXK1, HXK2, HXK3, At3g20040, At1g47840, At4g37840]; glucokinase (EC 2.7.1.2) [Saccharomyces cerevisiae S288C EMI2, GLK1; Escherichia coli K-12 glk; Bacillus subtilis subsp. subtilis str. 168 glcK]; fructokinase (EC 2.7.1.4) [Escherichia coli K-12 mak; Arabidopsis thaliana At2g31390, At1g06030, At1g06020, At3g59480, At4g10260, At1g66430, At5g51830, At1g50390; Bacillus subtilis subsp. subtilis str. 168 gmuE]; allose kinase (EC 2.7.1.55) [Escherichia coli K-12 alsK]; N-acylmannosamine kinase (EC 2.7.1.60) [Homo sapiens GNE, NAGK; Mus musculus Gne, Nagk; Escherichia coli K-12 nanK]; mannokinase (EC 2.7.1.7)
   note: natural substrates
   ids: KEGG R01326; MetaCyc MANNKIN-RXN; SABIO-RK 575; BRENDA BR47797
2. NAD+ + D-mannitol = aldehydo-D-mannose + H+ + NADH
   enzyme: mannitol dehydrogenase (EC 1.1.1.255)
   note: natural substrates
   ids: MetaCyc 1.1.1.255-RXN
3. D-Mannose 6-phosphate = D-fructose 6-phosphate
   enzyme: mannose-6-phosphate isomerase (EC 5.3.1.8) [Homo sapiens MPI; Mus musculus Mpi; Saccharomyces cerevisiae S288C PMI40; Escherichia coli K-12 manA; Arabidopsis thaliana PMI1, PMI2; Bacillus subtilis subsp. subtilis str. 168 manA, gmuF, yvyI]; glucose-6-phosphate isomerase (EC 5.3.1.9) [Homo sapiens GPI; Mus musculus Gpi; Saccharomyces cerevisiae S288C PGI1; Escherichia coli K-12 pgi; Arabidopsis thaliana PGI1, PGIC; Bacillus subtilis subsp. subtilis str. 168 pgi]
   note: natural substrates
   ids: KEGG R00772,R01819; MetaCyc MANNPISOM-RXN; SABIO-RK 1124; BRENDA BR239
4. aldehydo-D-mannose = D-mannopyranose
   enzyme: no enzyme assigned
   note: natural substrates
   ids: MetaCyc RXN-14500
Gene names in square brackets are Swiss-Prot proteins with that EC number.

Pathway: mannitol degradation II (MetaCyc pathway; reactions matched in BKMS-react)